CPD0-2350 (cpd26468) in ModelSEED biochemistry

formula C10H14O16P3R4, charge -3; SMILES *OP(=O)([O-])OC[C@H]1O[C@@H](*)[C@H](O)[C@@H]1OP(=O)([O-])OC[C@H]1O[C@@H](*)[C@H](O)[C@@H]1OP(=O)([O-])O*

Synonyms: Spliced-tRNA-precursor; a polycistronic tRNA precursor; a spliced tRNA

MetaCyc CPD0-2350, Spliced-tRNA-precursor

Formed in:
- NAD + 2-phospho-ligated-tRNA <=> Nicotinamide + ADP-ribose 1'',2''-phosphate + CPD0-2350 (rxn45091, EC 2.7.1.160)
- H2O + GTP + Pre-tRNA-3-prime-half-molecules + Pre-tRNA-5-prime-half-molecules <=> PPi + H+ + GMP + CPD0-2350 (rxn45940)
Consumed in:
- CPD0-2350 <=> Pre-tRNA-3-prime-half-molecules + Pre-tRNA-5-prime-half-molecules + tRNA-Introns (rxn17847, EC 3.1.27.9, 4.6.1.16)